Acetylated-histones (cpd22294) in ModelSEED biochemistry

MetaCyc Acetylated-histones

Formed in:
- Acetyl-CoA + Histones <=> CoA + Acetylated-histones (rxn19897, EC 2.3.1.48)
Consumed in:
- Acetylated-histones <=> N6-acetyl-L-lysine + Deacetylated-histones (rxn18178, EC 3.5.1.98)